MNXR204011: reaction in the MetaNetX namespace

Reaction: PMF [side 1] + 4-Hydroxy Triazolam Glucuronide [side 1] = PMF [side 2] + 4-Hydroxy Triazolam Glucuronide [side 2]
Mass and charge balanced. Transport between compartments.
Compounds:
- PMF (MNXM01; mnx:PMF), H, charge 1, SMILES [H+]
- 4-Hydroxy Triazolam Glucuronide (MNXM1560287; vmhM:4oh_trz_glc), C23H19Cl2N4O7, charge -1, SMILES CC1=NN=C2C(O[C@@H]3O[C@H](C(=O)[O-])[C@@H](O)[C@H](O)[C@H]3O)N=C(C3=CC=CC=C3Cl)C3=C(C=CC(Cl)=C3)N12

The same reaction in each source database:
- VMH 4OH_TRZ_GLCt2: h [extracellular] + 4-Hydroxy Triazolam Glucuronide [extracellular] => h [cytosol] + 4-Hydroxy Triazolam Glucuronide [cytosol]
- VMH 4OH_TRZ_GLCt2pp: h [periplasm] + 4-Hydroxy Triazolam Glucuronide [periplasm] => h [cytosol] + 4-Hydroxy Triazolam Glucuronide [cytosol]
